Styrene degradation

ModelSEED model template for human. Each reaction is followed by the functional roles that bring it into a model.

Acrylamide <=> H2O + Vinyl cyanide (rxn03680; conditional)
2 H2O + Vinyl cyanide <=> NH3 + Acrylate (rxn03659; conditional)
Acetyl-CoA + Acrylate <=> Acetate + Acrylyl-CoA (rxn03799; conditional)
Acetate + Lactoyl-CoA <=> Acetyl-CoA + L-Lactate (rxn03798; conditional)
NADH + O2 + H+ + Styrene <=> NAD + Styrene cis-glycol (rxn03717; conditional)
NAD + Styrene cis-glycol <=> NADH + H+ + 3-Vinylcatechol (rxn03655; conditional)
O2 + 3-Vinylcatechol <=> H+ + 2-Hydroxy-6-oxoocta-2,4,7-trienoate (rxn03704; conditional)
  requires: catechol 2,3-dioxygenase (EC 1.13.11.2)
H2O + 2-Hydroxy-6-oxoocta-2,4,7-trienoate <=> H+ + Acrylate + Oxopent-4-enoate (rxn03663; conditional)
H2O + Acrylamide => NH3 + Acrylate (rxn03839; conditional)
  requires: Aliphatic amidase amiE (EC 3.5.1.4)
2 H2O + H+ + Benzyl cyanide <=> NH3 + PACT (rxn07645; conditional)
H2O + Benzyl cyanide <=> 2-Phenylacetamide (rxn07644; conditional)
O2 + FADH2 + Styrene => H2O + FAD + (S)-2-phenyloxirane (rxn23163; gapfilling)
(S)-2-phenyloxirane => alpha-Tolualdehyde (rxn23164; gapfilling)